# fanconi anemia group G protein
KEGG ortholog K10894
Symbol: FANCG

[Pathways]
* Fanconi anemia pathway (map03460)

[Diseases]
* Fanconi anemia (H00238)

[Functional classification]
* KEGG Orthology (KO) > Brite Hierarchies > Protein families: genetic information processing > DNA repair and recombination proteins
* DNA repair and recombination proteins > Eukaryotic type > DSBR (double strand breaks repair) > FA (Fanconi anemia) pathway > FA core complex

[Genes in model organisms]
* Homo sapiens (human): FANCG
* Mus musculus (house mouse): Fancg
* Rattus norvegicus (rat): Fancg
* Danio rerio (zebrafish): fancg

[References]
* Wilson JB et al. FANCG promotes formation of a newly identified protein complex containing BRCA2, FANCD2 and XRCC3. Oncogene 27:3641-52 (2008) doi:10.1038/sj.onc.1211034
